Ntan1 (MGI:MGI:108471)
GO-CAM causal activity model. Organism: Mus musculus.

Annotated activities:
- Ntan1 acts causally upstream of or within adult locomotory behavior [PMID 10805755]
- Ntan1 acts causally upstream of or within memory [PMID 10805755]
- Ntan1 has protein-N-terminal asparagine amidohydrolase activity [PMID 8910481]
Other statements:
- Ntan1 (located in cytoplasm) [PMID 10805755]
- Ntan1 (located in nucleus) [PMID 10805755]